mir-221
Signalling relations curated in SPIKE. Organism: Homo sapiens.

- Family with members: MIR221, MIR222
- Downstream: mir-221 inhibits (-) ESR1 [Zhao 2008, PMID 18790736]
- Downstream: mir-221 inhibits (-) CDKN1B [Fornari 2008, PMID 18521080] [Medina 2008, PMID 18413744]
- Downstream: mir-221 inhibits (-) CDKN1C [Medina 2008, PMID 18413744] [Fornari 2008, PMID 18521080]